Pathway: phospholipid metabolism
Organism: Listeria monocytogenes serotype 4b (strain F2365)

Class: Lipid metabolism

Member: Phosphate acyltransferase, gene plsX (LMOf2365_1837), UniProt Q71YK7, EC 2.3.1.274
  a fatty acyl-[ACP] + phosphate = an acyl phosphate + holo-[ACP] [RHEA:42292]
  Location: Cytoplasm
  Function: Catalyzes the reversible formation of acyl-phosphate (acyl-PO(4)) from acyl-[acyl-carrier-protein] (acyl-ACP). This enzyme utilizes acyl-ACP as fatty acyl donor, but not acyl-CoA.
  Evidence for the pathway: by sequence model
Member: Glycerol-3-phosphate acyltransferase, gene plsY (LMOf2365_1302), UniProt Q720D7, EC 2.3.1.275
  an acyl phosphate + sn-glycerol 3-phosphate = a 1-acyl-sn-glycero-3-phosphate + phosphate [RHEA:34075]
  Location: Cell membrane; Multi-pass membrane protein
  Function: Catalyzes the transfer of an acyl group from acyl-phosphate (acyl-PO(4)) to glycerol-3-phosphate (G3P) to form lysophosphatidic acid (LPA). This enzyme utilizes acyl-phosphate as fatty acyl donor, but not acyl-CoA or acyl-ACP.
  Evidence for the pathway: by sequence model
